# References for The DUF2324 Family of Putative Integral Membrane Metaloproteases (IMMP) Family (TC 9.B.218)

Pei, J., D.A. Mitchell, J.E. Dixon, and N.V. Grishin. (2011). Expansion of type II CAAX proteases reveals evolutionary origin of γ-secretase subunit APH-1. J. Mol. Biol. 410: 18-26.